# guanosine 3'-phosphate phosphohydrolase
KEGG reaction R02148

Equation
Guanosine 3'-phosphate + H2O <=> Guanosine + Orthophosphate

Compounds
* H2O (C00001, H2O)
* Orthophosphate (C00009, H3PO4)
* Guanosine (C00387, C10H13N5O5)
* Guanosine 3'-phosphate (C06193, C10H14N5O8P)

Substrate-product pairs
* Guanosine / Guanosine 3'-phosphate (RC00078)

Pathways
* Purine metabolism (map00230)
* Metabolic pathways (map01100)

Enzymes
* 3'-nucleotidase (EC 3.1.3.6)

Orthologs
* 2',3'-cyclic-nucleotide 2'-phosphodiesterase / 3'-nucleotidase (cpdB, K01119): E. coli cpdB
* 5'/3'-nucleotidase (surE, K03787): Arabidopsis AT1G72880, AT4G14930; E. coli umpG
* 2',3'-cyclic-nucleotide 2'-phosphodiesterase / 3'-nucleotidase / 5'-nucleotidase (yfkN, K08693)

Cross-references
* RHEA: 27865
